MNXR193178: reaction in the MetaNetX namespace

Reaction: NADP(+) + a 3,4-dihydroxy-5-all-trans-polyprenylbenzoate + H2O = a 4-hydroxy-3-polyprenylbenzoate + O2 + NADPH
Not balanced or not checked.
Compounds:
- NADP(+) (MNXM5; chebi:58349), C21H25N7O17P3, charge -3, SMILES NC(=O)C1=CC=C[N+]([C@@H]2O[C@H](COP(=O)([O-])OP(=O)([O-])OC[C@H]3O[C@@H](N4C=NC5=C4N=CN=C5N)[C@H](OP(=O)([O-])[O-])[C@@H]3O)[C@@H](O)[C@H]2O)=C1
- a 3,4-dihydroxy-5-all-trans-polyprenylbenzoate (MNXM734813; metacycM:34-Dihydroxy-5-Polyprenylbenzoates), C12H12O4*, charge -1, SMILES [*]C/C(C)=C/CC1=C(O)C(O)=CC(C(=O)[O-])=C1
- H2O (WATER; mnx:WATER), H2O, charge 0, SMILES [H]O[H]
- a 4-hydroxy-3-polyprenylbenzoate (MNXM728681; metacycM:4-Hydroxy-3-polyprenylbenzoates), C12H12O3*, charge -1, SMILES [*]C/C(C)=C/CC1=CC(C(=O)[O-])=CC=C1O
- O2 (MNXM735438; chebi:15379), O2, charge 0, SMILES O=O
- NADPH (MNXM738702; chebi:57783), C21H26N7O17P3, charge -4, SMILES NC(=O)C1=CN([C@@H]2O[C@H](COP(=O)([O-])OP(=O)([O-])OC[C@H]3O[C@@H](N4C=NC5=C4N=CN=C5N)[C@H](OP(=O)([O-])[O-])[C@@H]3O)[C@@H](O)[C@H]2O)C=CC1
EC numbers: 1.14.13.M81

The same reaction in each source database:
- MetaCyc RXN-21500: a 4-hydroxy-3-polyprenylbenzoate + dioxygen + NADPH + H+ => a 3,4-dihydroxy-5-all-trans-polyprenylbenzoate + H2O + NADP+
